MNXR190591: Adenosine hydrolase

Reaction: adenosine + H2O = D-ribose + adenine
Mass and charge balanced.
Compounds:
- adenosine (MNXM1105760; chebi:16335), C10H13N5O4, charge 0, SMILES NC1=NC=NC2=C1N=CN2[C@@H]1O[C@H](CO)[C@@H](O)[C@H]1O
- H2O (WATER; mnx:WATER), H2O, charge 0, SMILES [H]O[H]
- D-ribose (MNXM1108051; chebi:47013), C5H10O5, charge 0, SMILES OC[C@H]1OC(O)[C@H](O)[C@@H]1O
- adenine (MNXM168; chebi:16708), C5H5N5, charge 0, SMILES NC1=C2N=CNC2=NC=N1
EC numbers: 3.2.2.1 (purine nucleosidase); 3.2.2.7 (adenosine nucleosidase); 3.2.2.8 (ribosylpyrimidine nucleosidase)

The same reaction in each source database:
- BiGG ADNUC (Adenosine hydrolase): Adenine + D-Ribose = Adenosine + H2O H2O
- KEGG R01245 (adenosine ribohydrolase): Adenosine + H2O <=> Adenine + D-Ribose
- MetaCyc ADENOSINE-NUCLEOSIDASE-RXN: H2O + adenosine => D-ribofuranose + adenine
- Rhea 18669: adenosine + H2O = D-ribose + adenine
- ModelSEED rxn00927 (Adenosine ribohydrolase; R01245; adenosine hydrolase; adenosinehydrolase; adnuc): H2O + Adenosine = D-Ribose + Adenine
- VMH ADNUC: Water + Adenosine => Adenine + D-ribose
